# Glycogen debranching enzyme (glgX, b3431, UniProt P15067); also called Glycogen operon protein glgX

Organism: Escherichia coli K-12 MG1655
EC: 3.2.1.196
Location: Cytoplasmic
General function: Involved in catalytic activity
Specific function: Hydrolyzes the alpha-1,6-glucosidic linkages in glycogen which has first been partially depolymerized by phosphorylase. Shows only very little activity with native glycogen

## Reactions
Glycogen <=> α,α-trehalose (PW_R003515)
branching glycogen => Glycogen (PMID 21988831)
Starch <=> Trehalose (R09995)
Dextrin + Water => debranched limit dextrin + Maltotetraose
a limit dextrin + Water => a debranched limit dextrin + Maltotetraose

## Pathways
Secondary metabolites: Trehalose Biosynthesis and Metabolism (PW000968); Starch and sucrose metabolism (PW000941); Starch and sucrose metabolism (ec00500)

## Metabolites
Dextrin; Glycogen; Maltotetraose; Trehalose; Water; α,α-trehalose

## Gene Ontology
Function: binding; catalytic activity; cation binding; glycogen debranching enzyme activity; hydrolase activity; hydrolase activity, acting on glycosyl bonds; hydrolase activity, hydrolyzing O-glycosyl compounds; ion binding
Process: alcohol metabolic process; carbohydrate metabolic process; glucose metabolic process; glycogen catabolic process; glycogen metabolic process; hexose metabolic process; metabolic process; monosaccharide metabolic process; primary metabolic process; small molecule metabolic process

## References
PMID 9278503, PMID 16738553, PMID 2975249, PMID 8576033